Disease: Thiamine pyrophosphokinase deficiency
KEGG disease H01567
Also called: Thiamine metabolism dysfunction syndrome 5
Category: Inherited metabolic disorder

Thiamine pyrophosphokinase (TPK) deficiency is a recently described rare disorder that has episodic encephalopathy or Leigh syndrome like early-onset global developmental delay. TPK deficiency is one of thiamine metabolism dysfunction syndrome caused by TPK1 mutations. TPK produces thiamine pyrophosphate (TPP). TPP is a cofactor for enzymes important in a range of fundamental processes such as cellular respiration. It has been reported that early thiamine supplementation prevented encephalopathic episodes and improved developmental progression.

[Genes]
  TPK1 (thiamin pyrophosphokinase 1)

[Pathways]
  Thiamine metabolism (hsa00730)

[Parent group]
  Thiamine metabolism dysfunction syndrome

[Classification]
  Human diseases in ICD-11 classification > 05 Endocrine, nutritional or metabolic diseases > Metabolic disorders > Inborn errors of metabolism > 5C5Y  Other specified inborn errors of metabolism

[Comment]
  See also H01354 Leigh syndrome, H00990 Microcephaly, Amish type, H01231 Biotin-responsive basal ganglia disease, and H01183 Thiamine-responsive megaloblastic anemia.

[Cross-references]
  ICD-11: 5C5Y
  OMIM: 614458

[References]
  Banka S et al. Expanding the clinical and molecular spectrum of thiamine pyrophosphokinase deficiency: a treatable neurological disorder caused by TPK1 mutations. Mol Genet Metab 113:301-6 (2014) doi:10.1016/j.ymgme.2014.09.010
